Pathway figure: Increased brassinolide accumulation and increased growth in low-light-grown transgenic tobacco
Paper: Increased brassinolide accumulation and increased growth in low-light-grown transgenic tobacco. R. Grebenok, et al. Photosynthetica. 2025;63(2). PMC12319932, F1

Caption: Proposed pathway to produce oxidized steroid in transgenic tobacco plants expressing a chloroplast targeted cholesterol oxidase enzyme. The cholesterol oxidase enzyme catalyzes the initial oxidation and isomerization of C5 of the sterol, followed by 5α reductase-like activity. 3-ketosteroids and 4-en-3-one steroids with structures corresponding to cholesterol (AD), cholest-4-en-3-one (BD), cholestan-3-one (CD), campesterol (AE), campestan-3-one (CE), sitosterol (AF), sitostan-3-one (CF), stigmasterol (AG), and stigmasta-4, 22-dien-3-one (BG) were observed in transgenic tobacco system. Each steroid identified and quantified in this system contains a steroid nucleus (A, B, C) and a sidechain (D, E, F, G)
